A KEGG ortholog group

Functional classification
KEGG Orthology (KO) > Brite Hierarchies > Protein families: genetic information processing > Chromosome and associated proteins
KEGG Orthology (KO) > Brite Hierarchies > Protein families: signaling and cellular processes > Cytoskeleton proteins
KEGG Orthology (KO) > Brite Hierarchies > Protein families: signaling and cellular processes > Exosome
Chromosome and associated proteins > Eukaryotic type > Centrosome formation proteins > Microtubules and associated factors > gamma-tubulin ring complex
Cytoskeleton proteins > Eukaryotic cytoskeleton proteins > Microtubules > Tubulin-binding proteins > Gamma-tubulin complex components
Exosome > Exosomal proteins > Exosomal proteins of haemopoietic cells  (B-cell, T-cell, DC-cell, reticulocyte, and mast cell)

The ortholog described above: gamma-tubulin complex component 3
KEGG ortholog K16570
Symbol: TUBGCP3, GCP3

Genes in model organisms
Homo sapiens (human): TUBGCP3
Mus musculus (house mouse): Tubgcp3
Drosophila melanogaster (fruit fly): Grip91
Saccharomyces cerevisiae (budding yeast): SPC98
Arabidopsis thaliana (thale cress): SPC98
Rattus norvegicus (rat): Tubgcp3
Danio rerio (zebrafish): tubgcp3
Schizosaccharomyces pombe (fission yeast): alp6
Oryza sativa japonica (Japanese rice): 4347202

References
Erhardt M et al. The plant Spc98p homologue colocalizes with gamma-tubulin at microtubule nucleation sites and is required for microtubule nucleation. J Cell Sci 115:2423-31 (2002)
Lajoie-Mazenc I et al. Recruitment of antigenic gamma-tubulin during mitosis in animal cells: presence of gamma-tubulin in the mitotic spindle. J Cell Sci 107 ( Pt 10):2825-37 (1994) PMID:7876350
